3,4,5,3',4'-pentachlorobiphenyl (part 1 of 2)
Homo sapiens, Comparative Toxicogenomics Database, MeSH C023035

3,4,5,3',4'-pentachlorobiphenyl results in increased expression of mRNA:
- ACSL5, AKR1D1, ALAS1, ALDH2, ALDH3A1, ARHGEF40, ATP6V0E2, CDC14B, CYP2B6, CYP2C19, DIPK1A, EXPH5, GATA6, GATD3, GDF15, GPX3, HSDL2, IL17RB, MAFF, MBL2, MCCC1, MYOF, NQO1, PCSK5, PDLIM2, PHLDA1, PLEKHF1, PUS1, RAPGEF2, RPL5, SERTAD2, SLC7A11, SLC7A5, SOCS2, SOS1, TBX3, TIPARP, TNFAIP2, TPRA1, TSNAX, UGCG, VRK3, ZNF395 (PMID 19692669)
- ACKR3, ADAMTS4, ADAMTS7, ANGPTL4, ANPEP, ATF3, BHLHE40, DGKG, EREG, F2RL1, F3, FGF2, HK2, HSD11B1, IL33, IL34, IRAK1, ITGB8, LDLR, MMP1, MMP3, NGF, NOX4, PLA2G4A, PLAU, PTGER4, PTHLH, RIGI, SMAD7, TDO2, TIMP1, TNFAIP3, TNFAIP6, TNFRSF9, VCAN (PMID 35618242)
- ADAMTSL2, BHLHE41, CCNA2, CXCL5, FCAR, FUCA1, GPR68, HBEGF, HIPK2, ICAM5, INSIG1, KIR2DL4, KIR2DL5A, MET, MID1IP1, NCF1, PFN2, RASAL1, RHO, SEMA6B, UBE2Q2, VIL1, WDR76 (PMID 23146750)
- ABCG2, ALDH1A3, AREG, ARL4C, DEPTOR, MB21D2, NTN4, RRAD, SCG5, STC2, TRIM15, UGT1A3, WNT7B (PMID 29947894)
- CCL2, CXCL8, ICAM1, IGFBP3, IL1B, IL1RN, NPTX1, SERPINB2, STAT1, TGFBI, TNFRSF11B, TSP1, WNT5A (PMID 22262711)
- CCL20, CSF3, CXCL1, CXCL10, CXCL11, CXCL2, IL15, IL24, IL5, LIF, LTB, VEGFA (PMID 28351761)
- CRP, IL1A, IL6, KDM4B, RELA, VCAM1 (PMID 26519613)
- AHR, CDH2, PKM, SNAI1, VIM (PMID 28284859)
- CCL3, HMOX1, NFE2L2, TNF (PMID 30768972)
- LDHA, NCF4, PDK1, SLC2A1 (PMID 30821169)
- ABCA1, AHRR, MGST1 (PMID 21703328)
- CYP17A1, CYP19A1, HSD3B2 (PMID 16216300)
- HSD17B7, MMP2, MMP9 (PMID 27663891)
- AGTR1, CYP11B2 (PMID 14962509)
- CYP11B1, CYP21A2 (PMID 15703266)
- CYP1A1, CYP1B1 (PMID 15041469)
- HMGCR, STAR (PMID 20574914)
- CYP1A2 (PMID 16049271)
- ESR1 (PMID 16489053)
- FGF9 (PMID 19358281)
- MC2R (PMID 25765474)
- PTGS2 (PMID 21513769)
- SULT1E1 (PMID 25433332)

3,4,5,3',4'-pentachlorobiphenyl results in decreased expression of mRNA:
- ACSBG2, ACTL7B, ACTRT2, ADAMTSL5, ADIPOQ, AOC2, APOL5, ARNT2, C1QA, C1QB, C1QTNF5, CEL, CNRIP1, CRLF1, CTNND1, CXCL10, CYP7A1, DOCK7, DUSP9, EFCC1, FAM131B, FBXO24, FN1, FOXD4, FZD9, GGTA1, HKDC1, HLA-DPB2, HOXB9, HSD11B2, IFI44L, IL37, ITSN1, KCNJ5, LILRB5, LRFN1, LTB4R2, MAGEE1, MARCO, MASP1, MDFI, ME3, MGST2, MMP11, MS4A4A, MS4A6A, MSR1, NEFH, NRP2, P3H2, PCSK6, PLB1, RAB3IL1, RASL10B, RNF151, RNF207, SCAMP5, SELENOP, SEMA6A, SIRPD, SIX5, SLC39A8, SPP1, SYMPK, TENM3, TLR6, TMEM37, TRAM2, TUB, XAF1, ZG16B, ZNF697, ZNF784 (PMID 23146750)
- ADGRG2, CFHR5, CPED1, CUX2, FGA, FGGY, HAL, MARCKS, NR1H4, PPL, SLC27A3, TMOD1, TXNIP (PMID 19692669)
- APOE, DKK1, FOS, IL1R1, IRS1, PPARGC1B, TIMP3 (PMID 35618242)
- BARD1, BCAM, GPC6, LPL, PLPP3, TFPI2 (PMID 29947894)
- AHR, CYP1B1, FABP4, TRIB3, VCAM1 (PMID 22262711)
- POT1, TERC, TERF1, TERF2, TERT (PMID 26330309)
- CXCL8, HSD17B1, IL1B, TNF (PMID 25433332)
- ADH1B, ADH4, ADH6 (PMID 27055685)
- CDH1 (PMID 28284859)
- CX3CL1 (PMID 28351761)
- CYP17A1 (PMID 15703266)
- CYP2E1 (PMID 28673560)
- HAMP (PMID 25686467)
- PPARG (PMID 25304490)
- TP53 (PMID 21703328)

3,4,5,3',4'-pentachlorobiphenyl affects the expression of mRNA:
- ABCA1, ADIPOQ, AKT1, ALAS1, BAX, CDK2, CSNK2A1, CYP1B1, CYP3A7, DHRS9, E2F4, EIF1AX, ESR1, FOXA3, GOT2, HGF, HMOX1, HSP90AB1, IL18, IL37, MMP9, NFIX, NOS2, ORM1, PLG, PTGS2, SAT1, SCG5, SDS, SERPINE1, SLC27A4, SMARCB1, SPP1, TLR4, TNFSF14 (PMID 21703328)

3,4,5,3',4'-pentachlorobiphenyl results in increased expression of protein:
- PKM, STAT3 (PMID 28284859)
- CYP1A1 (PMID 19447902)
- CYP1A2 (PMID 36372259)
- H2AX (PMID 31733235)
- HSD17B7 (PMID 27663891)
- IL24 (PMID 28351761)
- PTGS2 (PMID 21513769)
- SLC40A1 (PMID 25686467)
- XPA (PMID 19553035)

3,4,5,3',4'-pentachlorobiphenyl results in increased activity of protein:
- CYP11B1, CYP21A2 (PMID 15703266)
- AHR (PMID 10448124)
- CASP3 (PMID 19022367)
- CYP11B2 (PMID 14962509)
- CYP1A1 (PMID 15659568)
- PARP1 (PMID 16884709)
- SOD1 (PMID 25433332)

3,4,5,3',4'-pentachlorobiphenyl results in increased secretion of protein:
- CCL2, CCL3, CCL4, IL1B, IL1RN, TNF (PMID 30768972)
- CXCL8 (PMID 22262711)
- IL6 (PMID 27663891)

3,4,5,3',4'-pentachlorobiphenyl results in decreased expression of protein:
- FYN, KEAP1 (PMID 24709675)
- OCLN, TJP1 (PMID 20299304)
- CDKN1A (PMID 20840854)
- FTL (PMID 25686467)
- TP53 (PMID 19751709)

3,4,5,3',4'-pentachlorobiphenyl results in increased phosphorylation of protein:
- MAPK1, MAPK3, MDM2 (PMID 19751709)
- NCF1 (PMID 20299304)

3,4,5,3',4'-pentachlorobiphenyl binds to protein:
- AHR (PMID 16705413)
- EGFR (PMID 29329451)
- ESR1 (PMID 16489053)

3,4,5,3',4'-pentachlorobiphenyl results in decreased activity of protein:
- CYP17A1 (PMID 15703266)
- CYP1A2 (PMID 15659567)
- TERT (PMID 26330309)

3,4,5,3',4'-pentachlorobiphenyl analog results in increased expression of mRNA:
- CYP1A1, CYP1A2 (PMID 25068733)

3,4,5,3',4'-pentachlorobiphenyl results in decreased secretion of protein:
- CXCL8 (PMID 25433332)

3,4,5,3',4'-pentachlorobiphenyl results in decreased phosphorylation of protein:
- FOXO3 (PMID 20840854)

3,4,5,3',4'-pentachlorobiphenyl affects the localization of protein:
- HIF1A (PMID 24916446)

3,4,5,3',4'-pentachlorobiphenyl results in decreased methylation of promoter:
- HSD17B7 (PMID 27663891)

3,4,5,3',4'-pentachlorobiphenyl affects the activity of protein:
- KCNH2 (PMID 22676973)

3,4,5,3',4'-pentachlorobiphenyl results in increased localization of protein:
- NCF1 (PMID 20299304)

3,4,5,3',4'-pentachlorobiphenyl results in increased expression of protein modified form:
- STAT3 (PMID 28284859)

Interactions in context:
- 2-methyl-2H-pyrazole-3-carboxylic acid (2-methyl-4-o-tolylazophenyl)amide inhibits the reaction [3,4,5,3',4'-pentachlorobiphenyl results in decreased expression of ADIPOQ mRNA] (PMID 25304490)
- 3,4,5,3',4'-pentachlorobiphenyl binds to and results in increased activity of AHR protein (PMID 16049271, 22521833)
- 3,4,5,3',4'-pentachlorobiphenyl promotes the reaction [AHR protein results in increased expression of CYP1A1 mRNA] (PMID 21781905)
- [3,4,5,3',4'-pentachlorobiphenyl results in increased activity of AHR protein] which results in increased expression of CYP1A1 mRNA (PMID 24355420)
- [6,2',4'-trimethoxyflavone binds to and results in decreased activity of AHR protein] inhibits the reaction [3,4,5,3',4'-pentachlorobiphenyl results in increased expression of CYP1A1 mRNA] (PMID 24355420)
- AHR mRNA affects the susceptibility to 3,4,5,3',4'-pentachlorobiphenyl (PMID 19447902)
- AHR mRNA promotes the reaction [3,4,5,3',4'-pentachlorobiphenyl results in decreased expression of CDH1 mRNA] (PMID 28284859)
- AHR mRNA promotes the reaction [3,4,5,3',4'-pentachlorobiphenyl results in increased expression of CDH2 mRNA] (PMID 28284859)
- AHR mRNA promotes the reaction [3,4,5,3',4'-pentachlorobiphenyl results in increased expression of CYP1A1 mRNA] (PMID 28284859)
- AHR mRNA promotes the reaction [3,4,5,3',4'-pentachlorobiphenyl results in increased expression of PKM mRNA] (PMID 28284859)
- AHR mRNA promotes the reaction [3,4,5,3',4'-pentachlorobiphenyl results in increased expression of PKM protein] (PMID 28284859)
- AHR mRNA promotes the reaction [3,4,5,3',4'-pentachlorobiphenyl results in increased expression of SNAI1 mRNA] (PMID 28284859)
- AHR mRNA promotes the reaction [3,4,5,3',4'-pentachlorobiphenyl results in increased expression of STAT3 protein] (PMID 28284859)
- AHR mRNA promotes the reaction [3,4,5,3',4'-pentachlorobiphenyl results in increased expression of STAT3 protein modified form] (PMID 28284859)
- AHR mRNA promotes the reaction [3,4,5,3',4'-pentachlorobiphenyl results in increased expression of VIM mRNA] (PMID 28284859)
- AHR protein promotes the reaction [3,4,5,3',4'-pentachlorobiphenyl results in increased expression of CYP1A1 protein] (PMID 16489053)
- Oxygen deficiency affects the reaction [3,4,5,3',4'-pentachlorobiphenyl results in increased activity of AHR protein] (PMID 24355420)
- 3,4,5,3',4'-pentachlorobiphenyl promotes the reaction [CAV1 mutant form results in increased phosphorylation of AKT1 protein] (PMID 24709675)
- 3,4,5,3',4'-pentachlorobiphenyl inhibits the reaction [Dihydrotestosterone results in increased activity of AR protein] (PMID 21357386, 26022396)
- 3,4,5,3',4'-pentachlorobiphenyl inhibits the reaction [Metribolone results in increased activity of AR protein] (PMID 18324785)
- [aroclor 1260 co-treated with Chlorodiphenyl (54% Chlorine) co-treated with 2,4,4'-trichlorobiphenyl co-treated with 2,4,2',4'-tetrachlorobiphenyl co-treated with 3,4,5,3',4'-pentachlorobiphenyl co-treated with 3,4,3',4'-tetrachlorobiphenyl] inhibits the reaction [Dihydrotestosterone results in increased expression of AR mRNA] (PMID 21295777)
- [3,4,5,3',4'-pentachlorobiphenyl co-treated with Cholecalciferol] results in decreased expression of ATP2B1 mRNA (PMID 31820026)
- 3,4,5,3',4'-pentachlorobiphenyl inhibits the reaction [Benzo(a)pyrene results in decreased expression of BCL2 protein] (PMID 20840854)
- 3,4,5,3',4'-pentachlorobiphenyl promotes the reaction [CAV1 mutant form results in decreased expression of FYN protein] (PMID 24709675)
- 3,4,5,3',4'-pentachlorobiphenyl promotes the reaction [CAV1 mutant form results in decreased expression of KEAP1 protein] (PMID 24709675)
- 3,4,5,3',4'-pentachlorobiphenyl promotes the reaction [CAV1 mutant form results in decreased phosphorylation of PRKCD protein] (PMID 24709675)
- 3,4,5,3',4'-pentachlorobiphenyl promotes the reaction [[Lipopolysaccharides co-treated with IFNG protein] results in increased expression of CCL2 mRNA] (PMID 30768972)
- alpha-naphthoflavone inhibits the reaction [3,4,5,3',4'-pentachlorobiphenyl results in increased expression of CCL2 mRNA] (PMID 22262711)
- 3,4,5,3',4'-pentachlorobiphenyl promotes the reaction [[Lipopolysaccharides co-treated with IFNG protein] results in increased expression of CCL3 mRNA] (PMID 30768972)
- 4(2'-aminoethyl)amino-1,8-dimethylimidazo(1,2-a)quinoxaline inhibits the reaction [3,4,5,3',4'-pentachlorobiphenyl results in increased secretion of CCL3 protein] (PMID 30768972)
- 3,4,5,3',4'-pentachlorobiphenyl promotes the reaction [[Lipopolysaccharides co-treated with IFNG protein] results in increased expression of CCL4 mRNA] (PMID 30768972)
- 4(2'-aminoethyl)amino-1,8-dimethylimidazo(1,2-a)quinoxaline inhibits the reaction [3,4,5,3',4'-pentachlorobiphenyl results in increased secretion of CCL4 protein] (PMID 30768972)
- Acetylcysteine inhibits the reaction [3,4,5,3',4'-pentachlorobiphenyl results in decreased expression of CDH1 mRNA] (PMID 28284859)
- Fulvestrant inhibits the reaction [3,4,5,3',4'-pentachlorobiphenyl results in decreased expression of CDH1 mRNA] (PMID 28284859)
- PKM protein promotes the reaction [3,4,5,3',4'-pentachlorobiphenyl results in decreased expression of CDH1 mRNA] (PMID 28284859)
- WP1066 inhibits the reaction [3,4,5,3',4'-pentachlorobiphenyl results in decreased expression of CDH1 mRNA] (PMID 28284859)
- Acetylcysteine inhibits the reaction [3,4,5,3',4'-pentachlorobiphenyl results in increased expression of CDH2 mRNA] (PMID 28284859)
- Fulvestrant inhibits the reaction [3,4,5,3',4'-pentachlorobiphenyl results in increased expression of CDH2 mRNA] (PMID 28284859)
- PKM protein promotes the reaction [3,4,5,3',4'-pentachlorobiphenyl results in increased expression of CDH2 mRNA] (PMID 28284859)
- WP1066 inhibits the reaction [3,4,5,3',4'-pentachlorobiphenyl results in increased expression of CDH2 mRNA] (PMID 28284859)
- 3,4,5,3',4'-pentachlorobiphenyl promotes the reaction [Benzo(a)pyrene results in increased expression of CDKN1A protein] (PMID 20840854)
- 2-methyl-2H-pyrazole-3-carboxylic acid (2-methyl-4-o-tolylazophenyl)amide inhibits the reaction [3,4,5,3',4'-pentachlorobiphenyl results in increased secretion of CXCL8 protein] (PMID 30768972)
- 3',4'-dimethoxyflavone inhibits the reaction [3,4,5,3',4'-pentachlorobiphenyl results in decreased secretion of CXCL8 protein] (PMID 25433332)
- 3',4'-dimethoxyflavone inhibits the reaction [3,4,5,3',4'-pentachlorobiphenyl results in increased secretion of CXCL8 protein] (PMID 27663891)
- 4(2'-aminoethyl)amino-1,8-dimethylimidazo(1,2-a)quinoxaline inhibits the reaction [3,4,5,3',4'-pentachlorobiphenyl results in increased secretion of CXCL8 protein] (PMID 30768972)
- alpha-naphthoflavone inhibits the reaction [3,4,5,3',4'-pentachlorobiphenyl results in increased expression of CXCL8 mRNA] (PMID 22262711)
- Fulvestrant inhibits the reaction [3,4,5,3',4'-pentachlorobiphenyl results in decreased secretion of CXCL8 protein] (PMID 25433332)
- lipoxin A4 inhibits the reaction [3,4,5,3',4'-pentachlorobiphenyl results in increased secretion of CXCL8 protein] (PMID 27663891)
- 3,4,5,3',4'-pentachlorobiphenyl promotes the reaction [NCF1 protein binds to CYBB protein] (PMID 20299304)
- 3,4,5,3',4'-pentachlorobiphenyl promotes the reaction [NCF1 protein modified form binds to CYBB protein] (PMID 20299304)
- 3',4'-dimethoxyflavone promotes the reaction [3,4,5,3',4'-pentachlorobiphenyl results in increased expression of CYP11B1 mRNA] (PMID 16396990)
- [Tetrachlorodibenzodioxin co-treated with 3,4,5,3',4'-pentachlorobiphenyl co-treated with 2,4,5,2',4',5'-hexachlorobiphenyl co-treated with perfluorooctane sulfonic acid co-treated with hexabromocyclododecane co-treated with 2,2',4,4'-tetrabromodiphenyl ether co-treated with tributyltin co-treated with methylmercuric chloride] results in increased expression of CYP11B1 mRNA (PMID 25765474)
- [Tetrachlorodibenzodioxin co-treated with 3,4,5,3',4'-pentachlorobiphenyl co-treated with 2,4,5,2',4',5'-hexachlorobiphenyl co-treated with perfluorooctane sulfonic acid] results in increased expression of CYP11B1 mRNA (PMID 25765474)
- 3',4'-dimethoxyflavone promotes the reaction [3,4,5,3',4'-pentachlorobiphenyl results in increased expression of CYP11B2 mRNA] (PMID 16396990)
- [Tetrachlorodibenzodioxin co-treated with 3,4,5,3',4'-pentachlorobiphenyl co-treated with 2,4,5,2',4',5'-hexachlorobiphenyl co-treated with perfluorooctane sulfonic acid co-treated with hexabromocyclododecane co-treated with 2,2',4,4'-tetrabromodiphenyl ether co-treated with tributyltin co-treated with methylmercuric chloride] results in increased expression of CYP11B2 mRNA (PMID 25765474)
- [Tetrachlorodibenzodioxin co-treated with 3,4,5,3',4'-pentachlorobiphenyl co-treated with 2,4,5,2',4',5'-hexachlorobiphenyl co-treated with perfluorooctane sulfonic acid] results in increased expression of CYP11B2 mRNA (PMID 25765474)
- [Tetrachlorodibenzodioxin co-treated with 3,4,5,3',4'-pentachlorobiphenyl co-treated with 2,4,5,2',4',5'-hexachlorobiphenyl co-treated with perfluorooctane sulfonic acid co-treated with hexabromocyclododecane co-treated with 2,2',4,4'-tetrabromodiphenyl ether co-treated with tributyltin co-treated with methylmercuric chloride] results in increased expression of CYP19A1 mRNA (PMID 25765474)
- [Tetrachlorodibenzodioxin co-treated with 3,4,5,3',4'-pentachlorobiphenyl co-treated with 2,4,5,2',4',5'-hexachlorobiphenyl co-treated with perfluorooctane sulfonic acid] results in increased expression of CYP19A1 mRNA (PMID 25765474)
- 2-methyl-2H-pyrazole-3-carboxylic acid (2-methyl-4-o-tolylazophenyl)amide inhibits the reaction [3,4,5,3',4'-pentachlorobiphenyl results in increased expression of CYP1A1 mRNA] (PMID 21513769, 25304490)
- [3,4,5,3',4'-pentachlorobiphenyl co-treated with Benzo(a)pyrene] results in increased activity of CYP1A1 protein (PMID 19553035)
- 3,4,5,3',4'-pentachlorobiphenyl promotes the reaction [ESR1 protein binds to CYP1A1 promoter] (PMID 16489053)
- 3,4,5,3',4'-pentachlorobiphenyl results in increased expression of and results in increased activity of CYP1A1 protein (PMID 24355420)
- 3',4'-dimethoxyflavone inhibits the reaction [3,4,5,3',4'-pentachlorobiphenyl results in increased expression of CYP1A1 mRNA] (PMID 16396990, 25433332)
- 6,2',4'-trimethoxyflavone inhibits the reaction [3,4,5,3',4'-pentachlorobiphenyl results in increased expression of CYP1A1 mRNA] (PMID 25668756)
- 6,2',4'-trimethoxyflavone inhibits the reaction [3,4,5,3',4'-pentachlorobiphenyl results in increased expression of CYP1A1 protein] (PMID 25668756)
- alpha-naphthoflavone inhibits the reaction [[3,4,5,3',4'-pentachlorobiphenyl co-treated with Benzo(a)pyrene] results in increased activity of CYP1A1 protein] (PMID 19553035)
- alpha-naphthoflavone inhibits the reaction [3,4,5,3',4'-pentachlorobiphenyl results in increased activity of CYP1A1 protein] (PMID 19553035)
- Decitabine promotes the reaction [3,4,5,3',4'-pentachlorobiphenyl results in increased expression of CYP1A1 mRNA] (PMID 25116688)
- Estradiol promotes the reaction [3,4,5,3',4'-pentachlorobiphenyl results in increased expression of CYP1A1 mRNA] (PMID 21513769)
- Fulvestrant promotes the reaction [3,4,5,3',4'-pentachlorobiphenyl results in increased expression of CYP1A1 mRNA] (PMID 21513769)
- [Lipopolysaccharides co-treated with IFNG protein] promotes the reaction [3,4,5,3',4'-pentachlorobiphenyl results in increased expression of CYP1A1 mRNA] (PMID 30768972)
- Oxygen deficiency inhibits the reaction [3,4,5,3',4'-pentachlorobiphenyl results in increased expression of CYP1A1 mRNA] (PMID 24355420)
- Oxygen deficiency inhibits the reaction [3,4,5,3',4'-pentachlorobiphenyl results in increased expression of CYP1A1 protein] (PMID 24355420)
- [Tetrachlorodibenzodioxin co-treated with 3,4,5,3',4'-pentachlorobiphenyl co-treated with 2,4,5,2',4',5'-hexachlorobiphenyl co-treated with perfluorooctane sulfonic acid co-treated with hexabromocyclododecane co-treated with 2,2',4,4'-tetrabromodiphenyl ether co-treated with tributyltin co-treated with methylmercuric chloride] results in increased expression of CYP1A1 mRNA (PMID 25765474)
- [Tetrachlorodibenzodioxin co-treated with 3,4,5,3',4'-pentachlorobiphenyl co-treated with 2,4,5,2',4',5'-hexachlorobiphenyl co-treated with perfluorooctane sulfonic acid] results in increased expression of CYP1A1 mRNA (PMID 25765474)
- trichostatin A promotes the reaction [3,4,5,3',4'-pentachlorobiphenyl results in increased expression of CYP1A1 mRNA] (PMID 25116688)
- 2-methyl-2H-pyrazole-3-carboxylic acid (2-methyl-4-o-tolylazophenyl)amide inhibits the reaction [3,4,5,3',4'-pentachlorobiphenyl results in increased expression of CYP1B1 mRNA] (PMID 21513769)
- [3,4,5,3',4'-pentachlorobiphenyl co-treated with Cholecalciferol] results in increased expression of CYP1B1 mRNA (PMID 31820026)
- alpha-naphthoflavone inhibits the reaction [3,4,5,3',4'-pentachlorobiphenyl results in increased expression of CYP1B1 mRNA] (PMID 22262711)
- Estradiol promotes the reaction [3,4,5,3',4'-pentachlorobiphenyl results in increased expression of CYP1B1 mRNA] (PMID 21513769)
- Fulvestrant promotes the reaction [3,4,5,3',4'-pentachlorobiphenyl results in increased expression of CYP1B1 mRNA] (PMID 21513769)
- [3,4,5,3',4'-pentachlorobiphenyl co-treated with 2,4,5,2',4',5'-hexachlorobiphenyl co-treated with Atrazine co-treated with Niclosamide co-treated with nonachlor co-treated with bisphenol S] inhibits the reaction [EGF protein binds to EGFR protein] (PMID 38185387)
- [3,4,5,3',4'-pentachlorobiphenyl co-treated with 2,4,5,2',4',5'-hexachlorobiphenyl co-treated with Atrazine co-treated with Niclosamide co-treated with nonachlor co-treated with bisphenol S] inhibits the reaction [EGF protein results in increased phosphorylation of EGFR protein] (PMID 38185387)
- 3,4,5,3',4'-pentachlorobiphenyl inhibits the reaction [EGF protein binds to EGFR protein] (PMID 29329451)
- 3,4,5,3',4'-pentachlorobiphenyl inhibits the reaction [EGF protein results in increased phosphorylation of EGFR protein] (PMID 29329451)
- 3,4,5,3',4'-pentachlorobiphenyl inhibits the reaction [EGF protein results in increased phosphorylation of MAPK1 protein] (PMID 29329451)
- 3,4,5,3',4'-pentachlorobiphenyl inhibits the reaction [EGF protein results in increased phosphorylation of MAPK3 protein] (PMID 29329451)
- 3,4,5,3',4'-pentachlorobiphenyl promotes the reaction [ESR1 protein binds to KDM4B intron] (PMID 26519613)
- 3,4,5,3',4'-pentachlorobiphenyl promotes the reaction [ESR1 protein binds to RELA promoter] (PMID 26519613)
- ESR1 protein promotes the reaction [3,4,5,3',4'-pentachlorobiphenyl results in increased expression of KDM4B mRNA] (PMID 26519613)
- Fulvestrant inhibits the reaction [3,4,5,3',4'-pentachlorobiphenyl results in increased expression of ESR1 mRNA] (PMID 16489053)
- 3,4,5,3',4'-pentachlorobiphenyl inhibits the reaction [Benzo(a)pyrene results in increased phosphorylation of FOXO3 protein] (PMID 20840854)
- MDM2 mutant form inhibits the reaction [3,4,5,3',4'-pentachlorobiphenyl results in decreased phosphorylation of FOXO3 protein] (PMID 20840854)
- 2,4,3',5'-tetramethoxystilbene inhibits the reaction [3,4,5,3',4'-pentachlorobiphenyl results in increased expression of H2AX protein] (PMID 31733235)
- [Lipopolysaccharides co-treated with IFNG protein] promotes the reaction [3,4,5,3',4'-pentachlorobiphenyl results in increased expression of HMOX1 mRNA] (PMID 30768972)
